A KEGG ortholog group

[Reactions catalysed]
Met-Arg-Tyr-Leu-His + Nitric oxide + Oxygen + Reduced ferredoxin + H+ <=> Met-Arg-(3-NO2)-Tyr-Leu-His + H2O + Oxidized ferredoxin (R13422)

[Functional classification]
KEGG Orthology (KO) > Not Included in Pathway or Brite > Unclassified: metabolism > Enzymes with EC numbers
Enzymes > 1. Oxidoreductases > 1.14  Acting on paired donors, with incorporation or reduction of molecular oxygen > 1.14.15  With reduced iron-sulfur protein as one donor, and incorporation of one atom of oxygen into the other donor > 1.14.15.42  this ortholog

Name of this ortholog: L-tyrosine 3-nitrase
KEGG ortholog K28017
Symbol: rufO
EC: 1.14.15.42

[Cross-references]
COG: COG2124

[References]
Tomita H et al. Identification and characterization of a bacterial cytochrome P450 monooxygenase catalyzing the 3-nitration of tyrosine in rufomycin biosynthesis. J Biol Chem 292:15859-15869 (2017) doi:10.1074/jbc.M117.791269
